Chlorsulfuron: biotransformation pathway (enviPath, EAWAG-SOIL)

The following reactions are believed to be involved in chlorsulfuron (DPX-W4189) degradation in acidic and alkaline soils: - Bridge cleavage of chlorsulfuron to form IN-A4097; - O-Demethylation of triazine methoxy group to form IN-M6957; - Hydrolysis of IN-M6957 and subsequent triazine ring opening to form an intermediate, which through subsequent metabolism forms IN-JJ998; - Bridge cleavage IN-M6957 to form IN-A4097 and IN-B5528; - Metabolism of IN-JJ998 to form IN-A4097; - O-Demethylation of IN-A4098 to form IN-B5528 and deamination of IN-B5528 to form IN-F5475; - Indirect photolysis of chlorsulfuron to form IN-V7160; - Ring cleavage of IN-A4097 and IN-F5475 leading to CO2 and bound residues; - Under strongly anaerobic and acidic conditions, bridge cleavage to form IN-D5293. A major pathway proposed for the degradation of chlorsulfuron in aerobic soils is cleavage of the sulfonylurea bridge through aqueous hydrolysis. The rapid formation of IN-A4097 and IN-A4098 demonstrates that this is the first functioning degradation pathway. Sulfonylurea bridge cleavage through aqueous hydrolysis is an abiotic pathway, as is demonstrated in the occurrence of chlorsulfuron degradation and the formation of significant amount of IN-A4097 and IN-4098 in sterile acidic aqueous solutions. IN-A4098 can subsquently be O-demethylated to form IN-B5528 which can be deaminated to form IN-F5475. It is thought that IN-F5475 is in equilibrium with the ring-opened hydrated form ant this ultimately is the form that is mineralised to CO2 and provides the ring fragments that are incorporated into the soil organic matter. Another important degradation pathways initially involves O-demethylation of the triazine ring of chlorsulfuron to IN-M6957, which is thought to be abiotic since it is also found in the (sterile) aqueous hydrolysis study. IN-M6957 rapidly forms an unstable intermediate that degrades to form the guanidine IN-JJ998. IN-JJ998 can subsequently be metabolised through microbial action to form IN-A4097. The rapid conversion to IN-JJ998 is perhaps why IN-M6957 reaches a maximum of 5% in soil and is not considered a major degradation product. This conversion is thought to be microbially mediated. The level of formation of this degradation product is indirectly controlled by the effect of soil acidity on the rate of aqueous hydrolysis, since bridge-intact IN-M6957 is the precursor. This pathway is therefore more important in alkaline soils where bridge-intact chlorsulfuron and IN-M6957 are more likely to be observed due to the slower rate of bridge cleavage through aqueous hydrolysis. The sulfonylurea bridge of IN-M6957 can also cleave to form IN-A4097 and IN-B5528. Since the soil pH can affect the rate of chlorsulfuron degradation through its effect on the rate of aqueous hydrolysis it can thus change the relative importance of this versus microbial degradation. However, the degradation products in acidic and alkaline soils are not different, only the relative maximum levels of formation of these products is different. For example, the sulfonylurea bridge cleavage products IN-A4097 and IN-A4098 are generally found in greater amounts in lab and field studies conducted in acidic soils than in those conducted in alkaline soils. Indirect photolysis is thought to be responsible for the formation of IN-V7160 because it is found in aerobic soils treated with light (soil photolysis study) or in field soils and not in laboratory studies conducted in the dark. It is theorised that this forms due to free radicals generated through light energy and that this degradation product can degrade by microbial action to IN-A4098. Carbon dioxide evolution from [14C]chlorsulfuron is measurable for both labels (phenyl and triazine) demonstrating that mineralisation of both rings does occur, which eventually leads to complete dissipation of molecular fragments of the active substance from the environment. Major soil metabolites (found at >10%) in soils therefore include IN-A4097, IN-A4098 and IN-JJ998.